il2rga (ZFIN:ZDB-GENE-080402-1)
GO-CAM causal activity model. Organism: Danio rerio.

Annotated activities:
- il2rga acts causally upstream of or within lymphocyte differentiation [mutant phenotype: PMID 26590317]